CoA-disulfide (cpd01378) in ModelSEED biochemistry

formula C42H62N14O32P6S2, charge -8, mass 1526.0; SMILES CC(C)(COP(=O)([O-])OP(=O)([O-])OC[C@H]1O[C@@H](n2cnc3c(N)ncnc32)[C@H](O)[C@@H]1OP(=O)([O-])[O-])[C@@H](O)C(=O)NCCC(=O)NCCSSCCNC(=O)CCNC(=O)[C@H](O)C(C)(C)COP(=O)([O-])OP(=O)([O-])OC[C@H]1O[C@@H](n2cnc3c(N)ncnc32)[C@H](O)[C@@H]1OP(=O)([O-])[O-]; InChIKey YAISMNQCMHVVLO-ODFVJXNFSA-F

Synonyms: CoA disulfide(8-); CoA-disulfide octaanion; coenzyme A disulfide; coenzyme A disulfide octaanion; coenzyme A disulfide(8-)

KEGG C02015; MetaCyc CPD-317; ChEBI 62209

Formed in:
- NAD + 2 CoA <=> NADH + H+ + CoA-disulfide (rxn00067, EC 1.8.1.14, 1.8.1.M1)
- NADP + 2 CoA <=> NADPH + H+ + CoA-disulfide (rxn04960, EC 1.8.1.14)
- 2 CoA + NAD-P-OR-NOP <=> H+ + CoA-disulfide + NADH-P-OR-NOP (rxn19318, EC 1.8.1.14)